Regulon: AFT1 regulon (part 1 of 2)
Species: Saccharomyces cerevisiae S288c
Database: YEASTRACT+
Systematic name: YGL071W
Product: DNA-binding transcription factor AFT1
Targets: 2072 genes: 420 with DNA binding evidence, 1779 with expression evidence, 127 with both
Sign: positive means that the factor raises the gene's expression

DNA footprinting (direct evidence; Gross 2000, PMID 10922376). Strain S288c. Condition: low copper complete medium. Genes positively regulated (2):
FTR1, FET3

DNA footprinting (direct evidence; Rutherford 2001, PMID 11734641). Strain S288c. Condition: Exponential phase cells cultivated in CM growth medium. Genes positively regulated (1):
FET5

EMSA (direct evidence; Rutherford 2001, PMID 11734641). Strain S288c. Condition: in vitro. Genes bound (1):
FET3

Chip-on-chip (direct evidence; Harbison 2004, PMID 15343339). Strain S288c. Condition: SC medium; mid-log phase. Genes bound (24):
POP7, PEX32, HMRA2, YDR042C, TVP23, CTH1, GIR2, PRP3, YGL074C, YGL072C, AFT1, ENV11, UPF3, LIN1, REC104, APE1, FRE6, SOF1, STB4, AAC1, FET4, YMR320W, FRE4, YOL160W

Chip-on-chip (direct evidence; Harbison 2004, PMID 15343339). Strain S288c. Condition: YPD medium; mid-log phase. Genes bound (23):
SPS1, YDR541C, IRC22, LOC1, USE1, THG1, HGH1, ARN1, EFM1, ATG7, SMU2, GCN3, NOC3, RPL22A, ZWF1, WSC3, VIK1, YPL251W, VTC3, CTF19, LDS1, PSK1, FIG1

Chip-on-chip (direct evidence; Workman 2006, PMID 16709784). Strain S288c. Genes bound (8):
LOC1, GCN3, RPL22A, AAC1, FET3, FET4, VIK1, FAT1

ChIP (direct evidence; Kumánovics 2008, PMID 18281282). Strain S288c. Condition: low iron medium (CM + 40 ?m BPS). Genes bound (1):
FET3

ChIP (direct evidence; Berthelet 2010, PMID 20439772). Strain S288c. Condition: YPD. Genes bound (1):
FET3

ChIP (direct evidence; Andreadis 2014, PMID 25300486). Strain S288c. Condition: Iron deprivation. Genes bound (5):
PGI1, MET6, FTR1, FBA1, CTR1

EMSA (direct evidence; Yadav 2016, PMID 27402848). Strain S288c. Genes bound (1):
DDL1

ChIP-exo (direct evidence; Rossi 2021, PMID 33692541). Strain BY4741. Condition: YPD medium, 25.C. Genes bound (27):
COS2, PRM7, BSC1, GAL3, SNQ2, ENA5, ENA2, ENA1, GIR2, CCC2, GIC2, LSM5, HSF1, AFT1, FLO11, YKR041W, UTH1, TIS11, RKM5, KAP95, AAC1, GTO3, YMR320W, AAH1, ATG40,
PDR5, RQC2

EMSA (direct evidence; Yamaguchi-Iwai 1996, PMID 8670839). Strain S288c. Condition: in vitro. Genes bound (2):
FRE2, FRE1

In vivo footprinting WT vs TF mutant vs TF overexpressing mutant (direct evidence; Yamaguchi-Iwai 1996, PMID 8670839). Strain S288c. Condition: iron-starved medium. Genes bound (1):
FET3

In vivo footprinting WT vs TF mutant vs TF overexpressing mutant (direct evidence; Muchardt 1996, PMID 8670841). Strain S288c. Condition: iron-repleted medium  (100mM Ferric ammonium sulfate). Genes bound (1):
FET3

DNA footprinting (direct evidence; Martins 1998, PMID 9726978). Strain S288c. Condition: Minimal medium; mid-log phase. Genes positively regulated (5):
FRE2, FRE6, FRE4, FRE3, FRE5

Chip-on-chip (direct evidence; Lee 2002, PMID 12399584). Strain S288c. Condition: YPD medium; mid-log phase. Genes bound (76):
YCL065W, NUS1, NUP84, AIM7, CTH1, PLP1, RKM4, DPL1, PEP7, VPS74, RPL27B, SPS1, YDR541C, IRC22, YCK3, LOC1, YFR054C, YGL159W, LSG1, YGL074C, YGL072C, AFT1, YGR026W, HGH1, CRM1,
ARN1, OTU2, YHL012W, NEM1, YHR138C, RTT107, NMD3, SUC2, NOT3, TOF2, GCN3, YCT1, DNM1, NOC3, FRS1, RPL22A, TIS11, SEC10, DBP9, YSH1, AAC1, ATP25, REC114, MRPL24, PET111,
FET4, ZWF1, BNI4, DOM34, HOL1, CTR9, WSC3, YOL014W, YOR296W, YOR366W, VIK1, YPL251W, RPL36B, APL5, GUP2, PMA2, YFS1, VTC3, CTF19, ATH1, THI22, HDA3, LDS1, PSK1, ATP3,
YNCJ0001C

Chip-on-chip (direct evidence; Harbison 2004, PMID 15343339). Strain S288c. Genes bound (300):
EXO84, SIF2, SHE3, CCZ1, ARL1, UBS1, FZO1, DTR1, FTH1, PCS60, YBR224W, YBR225W, ABD1, PRP5, BPH1, SED4, ATG15, ADH7, AAD3, GCS1, SHS1, NOP6, SHR3, CWC2, NHP2,
PPH22, YDL186W, DLD1, PAR32, CLB3, RPO21, YET3, BDF2, MRP10, RPT2, RCR2, YDR154C, CPR1, RPA14, YDR157W, HOM2, ARG82, HMO1, RVB1, HST4, RKM4, AKR1, PEX10, CCC2, PIB1,
TIM11, PEP7, YDR455C, TOM1, RMT2, PKH3, YDR543C, YEL067C, SIT1, PRB1, HHY1, VMA3, UBC8, PRP22, HVG1, GLN3, YER066C-A, MOT2, FTR1, LSM5, MYG1, COG3, EPL1, BUD27, SEC4,
PDE1, RTF1, HAP2, YGL235W, EMP24, YIP4, YGL193C, COX13, YGL182C, GTS1, YIP5, AIM14, YGL152C, NUT1, PRP43, COQ8, MF(ALPHA)2, YGL088W, RPB9, MNP1, SEC9, NMA2, YGR011W, MCY1, PAC10,
YGR079W, PHB1, PEX4, NAT2, OKP1, CRM1, PHB2, NAS6, MIC26, YAP1802, MPC3, ARN2, GOS1, ECM29, OTU2, YHL012W, VMA16, VMA10, BCD1, NMD3, MLP2, RPL40A, KGD1, HOS4, SEC24,
YIL108W, SLM1, RPN2, YKE4, TIM44, MPH1, AIM21, ELO1, CDC6, OST1, PRE3, TMH11, STE18, YJR087W, GRR1, YJR098C, YUH1, RSF2, MET5, IML1, YKL147C, RPT1, GFA1, RRP14, TEF4,
MPE1, TOA2, ASK1, SFK1, MRS4, BET3, MET1, COF1, LDB18, VPS13, HOG1, TIS11, RKM5, APS1, CRR1, FRE1, VPS63, YPT6, IMH1, SEC61, CSR1, CCW14, AFG2, COS3, COX14,
TUB3, NDI1, YML119W, TDA9, YPT7, SPO20, SUB1, YET2, NUP116, CSM3, YMR086C-A, PDL32, SPC24, RPL15B, NCW1, RGM1, HSC82, MRPS17, GCV2, SCJ1, FMP42, GTO3, CAT8, GPI12, YNL337W,
KRI1, MRPL10, ERG24, PRM1, YIF1, POL2, SUI1, SLA2, YNL171C, PSD1, CBK1, DCP2, MLS1, YNL115C, YNL114C, RPC19, DBP2, CYB5, NST1, RHO2, ASI3, PRP2, URK1, PHO91, YNR014W,
ZRG17, MRX15, ENB1, TOP1, RPB11, SIN3, SFM1, IRC23, RAT1, CDC21, UFE1, CMR2, ARF3, RPO31, RPT5, PFY1, ADE2, SPP2, SMP3, MRPL23, RPB2, PUP1, PET123, TUF1, YTM1,
COT1, YOR318C, HSH49, FRT1, MYO2, ALA1, KRE5, SOG2, FIT2, FIT3, FRE5, PUS1, NIP7, PGC1, HRR25, YPL182C, TCO89, MEI5, VPS30, CCL1, ATH1, NHP6A, YPR053C, SEC8, ISA2,
TKL1, YPR076W, YPR099C, SNT309, CLB2, LOA1, TAZ1, TIF3, MMS1, SEC23, SMX3, GIP4, SNC1, CMC2, SHP1, PIN4, SEC17, EDE1, PSY4, YBL036C, RRN6, FMT1, SPT7, GYP6, YJL043W

Northern blot - wt vs TF overexpression (indirect evidence; Garland 1999, PMID 10588895). Strain S288c. Condition: constitutively active AFT1 allele; cells grown in YPD to mid-log phase (basal conditions). Genes positively regulated (1):
ISU2

Northern blot - wt vs TF overexpression (indirect evidence; Garland 1999, PMID 10588895). Strain S288c. Condition: constitutively active AFT1 allele; cells grown in YPD to stationary phase (basal conditions). Genes positively regulated (1):
ISU1

Northern blot - wt vs TF overexpression (indirect evidence; Yun 2000, PMID 10744769). Strain S288c. Condition: SD medium. Genes positively regulated (4):
SIT1, ARN2, ARN1, ENB1

 (Foury 2001, PMID 11112771). Strain S288c. Genes regulated, sign not stated (3):
TIS11, FIT2, FIT3

Northern blot - wt vs TF mutant (indirect evidence; Blaiseau 2001, PMID 11448968). Strain CM3260. Condition: Iron depletion; cells in log phase grown in iron and copper limiting medium without iron addition. Genes positively regulated (1):
FET3

Northern blot - wt vs TF mutant (indirect evidence; Blaiseau 2001, PMID 11448968). Strain CM3260. Condition: Iron repletion; cells in log phase grown in iron and copper limiting medium supplemented with 100 microM iron. Genes positively regulated (1):
FET3

lacZ - wt vs TF mutant (indirect evidence; Blaiseau 2001, PMID 11448968). Strain CM3260. Condition: Iron depletion; cells in log phase grown in iron and copper limiting medium without iron addition. Genes positively regulated (1):
FET3

lacZ - wt vs TF mutant (indirect evidence; Blaiseau 2001, PMID 11448968). Strain CM3260. Condition: Iron repletion; cells in log phase grown in iron and copper limiting medium supplemented with 100 microM iron. Genes positively regulated (1):
FET3

Northern blot - wt vs TF overexpression (indirect evidence; Protchenko 2001, PMID 11673473). Strain S288c. Condition: cells grown to mid log phase in synthetic iron-replete medium, expressing a constitutive AFT1 allele. Genes positively regulated (3):
FIT1, FIT2, FIT3

lacZ - wt vs TF mutant (indirect evidence; Portnoy 2002, PMID 11829747). Strain S288c. Condition: iron presence. Genes positively regulated (1):
SMF3

lacZ - wt vs TF mutant (indirect evidence; Jensen 2002, PMID 12051835). Strain S288c. Condition: low iron minimal medium (SD-LF) supplemented with the iron chelator BPS in aerobiosis. Genes positively regulated (1):
FET4

lacZ - wt vs TF mutant (indirect evidence; Waters 2002, PMID 12095998). Strain BY4743. Condition: Iron deficiency; cells grown aerobically to mid-log phase in CSD medium. Genes positively regulated (1):
FET4

RT-PCR - wt vs TF mutant (indirect evidence; De Freitas 2004, PMID 14534306). Strain BY4741. Condition: YPD medium; Cell were grown to early log phase;. Genes positively regulated (4):
PCA1, AFT1, MRS4, FET3

RT-PCR - wt vs TF mutant (indirect evidence; De Freitas 2004, PMID 14534306). Strain BY4741. Condition: YPD medium; Cell were grown to early log phase;. Genes negatively regulated (1):
YTP1

Microarray analysis - wt vs TF mutant (indirect evidence; Courel 2005, PMID 16024809). Strain Y14438. Condition: Iron-depleted conditions - Defined medium (iron-limiting and copper-limiting yeast nitrogen base ); 30.C. Genes negatively regulated (12):
FTH1, CAD1, FET5, VHT1, MRS4, ECM4, HCR1, RCH1, ARA2, ATG34, COT1, HSP26

Microarray analysis - wt vs TF mutant (indirect evidence; Courel 2005, PMID 16024809). Strain SCMC01. Condition: Iron-depleted conditions - Defined medium (iron-limiting and copper-limiting yeast nitrogen base ); 30.C. Genes positively regulated (16):
SIT1, FTR1, ARN2, ARN1, FRE2, APE1, SMF3, AHP1, TIS11, FRE1, FET3, ENB1, ZPS1, FIT2, FIT3, YOR387C

Microarray WT vs TF mutant (indirect evidence; Courel 2005, PMID 16024809). Strain Y14438. Condition: Iron-depleted conditions - Defined medium (iron-limiting and copper-limiting yeast nitrogen base ); 30.C. Genes negatively regulated (9):
UBC8, ECL1, BNA2, APE1, SMF3, FRE4, OYE3, ISU1, NFT1

Microarray analysis - wt vs TF mutant (indirect evidence; Courel 2005, PMID 16024809). Strain SCMC01. Condition: Iron-depleted conditions - Defined medium (iron-limiting and copper-limiting yeast nitrogen base ); 30.C. Genes negatively regulated (9):
UBC8, ECL1, BNA2, FRE4, FRE3, FRE5, OYE3, ISU1, NFT1

Northern blot WT vs TF mutant (indirect evidence; Courel 2005, PMID 16024809). Strain Y14438. Condition: Iron-depleted conditions - Defined medium (iron-limiting and copper-limiting yeast nitrogen base ); 30.C. Genes positively regulated (2):
FTR1, FET3

Northern blot WT vs TF mutant (indirect evidence; Courel 2005, PMID 16024809). Strain Y14438. Condition: Iron- replete conditions - Defined medium (iron-limiting and copper-limiting yeast nitrogen base ) with 100uM ferric ammonium sulfate; 30.C. Genes positively regulated (3):
FTR1, SMF3, FET3

Northern blot - wt vs TF mutant (indirect evidence; Courel 2005, PMID 16024809). Strain SCMC01. Condition: Iron-depleted conditions - Defined medium (iron-limiting and copper-limiting yeast nitrogen base ); 30.C. Genes positively regulated (4):
FTR1, MRS4, SMF3, FET3

Northern blot - wt vs TF mutant (indirect evidence; Courel 2005, PMID 16024809). Strain SCMC01. Condition: Iron- replete conditions - Defined medium (iron-limiting and copper-limiting yeast nitrogen base ) with 100uM ferric ammonium sulfate; 30.C. Genes positively regulated (3):
FTR1, SMF3, FET3

Microarray WT vs TF mutant (indirect evidence; Courel 2005, PMID 16024809). Strain Y14438. Condition: Iron-depleted conditions - Defined medium (iron-limiting and copper-limiting yeast nitrogen base ); 30.C. Genes positively regulated (10):
ARN2, ARN1, AHP1, FRE1, FET3, ENB1, ZPS1, FIT2, FIT3, YOR387C

Northern blot WT vs TF mutant (indirect evidence; Courel 2005, PMID 16024809). Strain Y14438. Condition: Iron-depleted conditions - Defined medium (iron-limiting and copper-limiting yeast nitrogen base ); 30.C. Genes negatively regulated (2):
MRS4, SMF3

Northern blot - wt vs TF mutant (indirect evidence; Courel 2005, PMID 16024809). Strain Y14438. Condition: Iron- replete conditions - Defined medium (iron-limiting and copper-limiting yeast nitrogen base ) with 100uM ferric ammonium sulfate; 30.C. Genes negatively regulated (1):
MRS4

Microarray analysis - wt vs TF mutant (indirect evidence; Dubacq 2006, PMID 16328372). Strain S288c. Condition: YPD medium + 200mM hydroxyurea. Genes positively regulated (31):
FTH1, YDL124W, AHA1, CCC2, FIT1, UBC8, GRX4, FET5, TAF1, ARN1, PCL5, BNA2, FRE2, APE1, MRS4, ECM4, FRE6, SMF3, TIS11, ARG7, FET4, ATX1, FRE4, ZPS1, ATG34,
ISU2, COT1, FRE3, FRE5, ATG41, PEP4

Microarray analysis - wt vs TF mutant (indirect evidence; Dubacq 2006, PMID 16328372). Strain S288c. Condition: YPD. Genes positively regulated (6):
SIT1, FTR1, ARN2, VMR1, FET3, ENB1

Microarray analysis - wt vs TF mutant (indirect evidence; Dubacq 2006, PMID 16328372). Strain S288c. Condition: YPD medium + 200mM hydroxyurea. Genes negatively regulated (2):
ZRT1, PRY1

Microarray analysis - wt vs TF mutant (indirect evidence; Pagani 2007, PMID 17630978). Strain BY4741. Condition: aft1DELTA versus wt:  Cells exposed to 5mM ZnCl2 for 60 minutes in YPD media. Genes positively regulated (27):
TOS1, RNQ1, GYP7, RPP1A, ASP1, YDR417C, PRB1, RGI1, PMC1, PAC10, DED81, TIF1, SRL3, RPL15A, ICT1, AHP1, FPR3, YMR316C-B, NRD1, YNL208W, VMA4, ATG41, RPS9A, RHO1, RPL32,
ECM33, RPL19A

Microarray analysis - wt vs TF mutant (indirect evidence; Pagani 2007, PMID 17630978). Strain BY4741. Condition: aft1DELTA versus wt:  Cells exposed to 5mM ZnCl2 for 30 minutes in YPD media. Genes negatively regulated (12):
MRK1, HXT7, HXT3, CHO1, YHB1, GUT1, HAP4, GLG1, HXT2, YMR316C-B, MPF1, APL5

Microarray analysis - wt vs TF mutant (indirect evidence; Pagani 2007, PMID 17630978). Strain BY4741. Condition: aft1DELTA versus wt:  Cells exposed to 5mM ZnCl2 for 30 minutes in YPD media. Genes positively regulated (11):
LYS12, YAP5, MAK11, HIF1, REX3, UTP13, DDR48, RPB11, YOR277C, YAR1, YPL142C

promoter assay (indirect evidence; Hausmann 2008, PMID 18227070). Strain BY4741. Condition: wt versus  TF overexpression  SD media mid exp cells. Genes positively regulated (1):
CYC1

promoter assay (indirect evidence; Hausmann 2008, PMID 18227070). Strain BY4741. Condition: wt versus  TF overexpression  SD media mid exp cells Fe-repleted cells. Genes positively regulated (1):
FET3

GFP - wt vs TF overexpression (indirect evidence; Ihrig 2010, PMID 20008079). Strain S288c. Condition: 50mM bathophenanthroline (Fe depletion). Genes positively regulated (2):
LEU1, FET3

Microarray analysis - wt vs TF mutant (indirect evidence; Berthelet 2010, PMID 20439772). Strain S288c. Condition: YPD. Genes negatively regulated (1):
POL3

Microarray analysis - wt vs TF mutant (indirect evidence; Berthelet 2010, PMID 20439772). Strain S288c. Condition: benomyl stress. Genes negatively regulated (1):
YIL171W

Northern blot - wt vs TF mutant (indirect evidence; Landstetter 2010, PMID 20695822). Strain S288c. Condition: Pyrrolidine dithiocarbamate (PDTC) stress. Genes negatively regulated (1):
SOD1

Northern blot - wt vs TF mutant (indirect evidence; Landstetter 2010, PMID 20695822). Strain S288c. Condition: Pyrrolidine dithiocarbamate (PDTC) stress. Genes positively regulated (2):
FIT2, FIT3

RT-PCR - wt vs TF mutant (indirect evidence; Miao 2011, PMID 21361388). Strain S288c. Condition: Iron depletion. Genes positively regulated (2):
FRE1, FET3

RT-PCR - wt vs TF mutant (indirect evidence; Miao 2011, PMID 21361388). Strain S288c. Condition: iron repletion, constitutive TF. Genes positively regulated (2):
FRE1, FET3

Western blot - wt vs TF overexpression (indirect evidence; Dhaoui 2011, PMID 21490148). Strain S288c. Condition: YNB medium; mid-log phase. Genes positively regulated (1):
GEX1

Northern blot - wt vs TF mutant (indirect evidence; Toesca 2011, PMID 21738494). Strain S288c. Condition: zinc depletion. Genes positively regulated (1):
FIT3

RT-PCR - wt vs TF mutant (indirect evidence; Qi 2012, PMID 22683637). Strain S288c. Condition: Copper depletion. Genes positively regulated (1):
CTR2

lacZ - wt vs TF mutant (indirect evidence; Batista-Nascimento 2013, PMID 23295455). Strain S288c. Condition: Control. Genes positively regulated (1):
TIS11

Microarray analysis - wt vs TF mutant (indirect evidence; Jaehnig 2013, PMID 23810556). Strain S288c. Genes negatively regulated (13):
NQM1, RPL27A, SOD1, PIR3, STM1, URA5, HUG1, RPS18B, FET4, RPS7B, WTM1, YOR248W, RPL11A

Microarray analysis - wt vs TF mutant (indirect evidence; Jaehnig 2013, PMID 23810556). Strain S288c. Genes positively regulated (25):
MIC26, ARN2, ARN1, VMR1, RNR3, MET3, STR2, YKL107W, MSN4, SUL2, TIS11, HMX1, CTS1, YLR363W-A, HOF1, NDE1, PAI3, ATR2, CYB5, NIS1, ENB1, YOL131W, BAG7, YOR345C, FIT2

Northern blot - wt vs TF mutant (indirect evidence; Pérez-Sampietro 2014, PMID 25239548). Strain S288c. Condition: WT and DELTAaft1 cells growing exponentially in YPD liquid medium and then treated with 2 mM selenite for 3h or 6h. SNR19 was employed as loading control. Genes positively regulated (3):
FTR1, ARN2, FET3

Western blot - wt vs TF mutant (indirect evidence; An 2015, PMID 26450372). Strain S288c. Condition: Iron deprivation. Genes positively regulated (1):
LSO1

RT-PCR WT vs TF deletion mutant (indirect evidence; Gil 2017, PMID 27376881). Strain S288c. Condition: Alachlor. Genes positively regulated (3):
ARN1, TIS11, FIT2

RT-PCR - wt vs TF mutant (indirect evidence; Gil 2017, PMID 27376881). Strain BY4741. Condition: Alachlor. Genes positively regulated (3):
ARN1, TIS11, FIT2

RT-PCR - wt vs TF mutant (indirect evidence; Kingsbury 2016, PMID 27427385). Strain S288c. Condition: IDP1R148H (analogous to human Idh1R132) with strong GAL1 promoter in S288c cells grown in Synthetic Complete Galactose + URA 24h of incubation, with high copy of AFT1. Genes positively regulated (1):
FET3

RT-PCR - wt vs TF mutant (indirect evidence; Gaspar-Cordeiro 2018, PMID 29604179). Strain BY4742. Condition: SC medium. Genes positively regulated (1):
FET3

RT-PCR - wt vs TF mutant (indirect evidence; Gaspar-Cordeiro 2018, PMID 29604179). Strain BY4742. Condition: SC medium + 2mM CuSO4. Genes positively regulated (1):
FET3

Western blot - wt vs mutant promoter sequence (indirect evidence; Gaspar-Cordeiro 2018, PMID 29604179). Strain BY4742. Condition: SC medium. Genes positively regulated (1):
FET3

Western blot - wt vs mutant promoter sequence (indirect evidence; Gaspar-Cordeiro 2018, PMID 29604179). Strain BY4742. Condition: SC medium + 2mM CuSO4. Genes positively regulated (1):
FET3

RT-PCR - wt vs TF mutant (indirect evidence; Caballero-Molada 2018, PMID 29626156). Strain BY4741. Condition: SD medium, mid exponential phase. Genes positively regulated (8):
SIT1, FTR1, ARN2, ARN1, TIS11, FET3, FIT2, FIT3

RT-PCR - wt vs TF mutant (indirect evidence; Caballero-Molada 2018, PMID 29626156). Strain BY4741. Condition: Cells cultured to mid-exponential phase in SD medium with amino acid supplementation. Genes positively regulated (2):
SIT1, FET3

RT-PCR - wt vs TF mutant (indirect evidence; Caballero-Molada 2018, PMID 29626156). Strain BY4741. Condition: Cells cultured to mid-exponential phase in SD medium. Genes positively regulated (8):
SIT1, FTR1, ARN2, ARN1, TIS11, FET3, FIT2, FIT3

RT-PCR - wt vs TF mutant (indirect evidence; Caballero-Molada 2018, PMID 29626156). Strain BY4741. Condition: Cells cultured to mid-exponential phase in SD medium with amino acid supplementation. Genes negatively regulated (1):
TIS11

RT-PCR - wt vs TF overexpression (indirect evidence; Ramos-Alonso 2018, PMID 30137082). Strain BY4741. Condition: SC-ura exponential phase. Genes negatively regulated (3):
SDH4, HEM15, WTM1

RT-PCR - wt vs TF overexpression (indirect evidence; Ramos-Alonso 2018, PMID 30137082). Strain BY4741. Condition: SC-ura exponential phase. Genes positively regulated (1):
TIS11

lacZ - wt vs TF mutant (indirect evidence; Li 2020, PMID 31896574). Strain W303. Condition: CM medium. Genes positively regulated (1):
MMT1

lacZ - wt vs TF mutant (indirect evidence; Li 2020, PMID 31896574). Strain W303. Condition: CM medium treated with 80 microm BPS. Genes positively regulated (2):
MMT1, MMT2

RT-PCR - wt vs TF mutant (indirect evidence; Li 2020, PMID 31896574). Strain W303. Condition: CM medium treated with 80 microm BPS. Genes positively regulated (2):
MMT1, MMT2

Western blot - wt vs TF mutant (indirect evidence; Li 2020, PMID 31896574). Strain W303. Condition: CM medium treated with 80 microm BPS. Genes positively regulated (1):
MMT1

lacZ - wt vs TF overexpression (indirect evidence; Li 2020, PMID 31896574). Strain W303. Condition: CM medium. Genes positively regulated (1):
MMT1

RT-PCR - wt vs TF mutant (indirect evidence; Ros-Carrero 2020, PMID 32147528). Strain BY4741. Condition: SC-Ura medium with  100 microM BPS for 6 h (Iron Deficiency). Genes positively regulated (2):
RNR1, AFT1

Western blot - wt vs TF mutant (indirect evidence; Ros-Carrero 2020, PMID 32147528). Strain BY4741. Condition: SC-Ura medium with  100 microM BPS for 6 h (Iron Deficiency). Genes positively regulated (1):
RNR1

BETA-galactosidase assay (indirect evidence; Ros-Carrero 2020, PMID 32147528). Strain BY4741. Condition: SC-Ura medium with  100 microM BPS for 6 h (Iron Deficiency). Genes positively regulated (1):
RNR1

lacZ - wt vs TF mutant (indirect evidence; Ros-Carrero 2020, PMID 32147528). Strain BY4741. Condition: SC-Ura medium with  100 microM BPS for 6 h (Iron Deficiency). Genes positively regulated (1):
AFT1

lacZ - wt vs TF mutant (indirect evidence; Pujol-Carrion 2021, PMID 33549702). Strain CML128. Condition: SD medium. Genes positively regulated (1):
FET3
